# GJB1
Organism: Homo sapiens
Protein name: Gap junction beta-1 protein

Ligands in cell-cell communication lists:
1. Calcium: listed by MEBOCOST; metabolite channel
2. GJB1 (Gap junction beta-1 protein): listed by NeuronChatDB; Gap junction protein
3. Octanol: listed by MetaLinksDB; metabolite inhibition